Relations of Homo sapiens NUP188 in Comparative Toxicogenomics Database, through Pathway Commons
Gene-to-gene relations here were derived automatically, often by joining two papers through a shared chemical. They need not mean that one gene acts on the other.

NUP188 has its state changed by AQP7 [PMID 11972053, 32406909]; AQP9 [PMID 11972053, 19341753, 32406909]; AS3MT [PMID 28537708, 32406909]; CTSL [PMID 23968587, 32406909]; GSTO1 [PMID 16930657, 32406909]; PNP [PMID 12928150, 19248796, 32406909]; SLCO1B1 [PMID 16479312, 32406909].
NUP188 is affected by 17beta-estradiol [PMID 23019147, 31614463]; CGP 52608 [PMID 28238834]; FR900359 [PMID 37730182]; aflatoxin B1 [PMID 22100608, 27153756]; all-trans-retinoic acid [PMID 33167477]; arsenite(3-) [PMID 32406909]; benzo[a]pyrene [PMID 27901495, 32234424]; cadmium dichloride [PMID 24527689]; caffeine [PMID 35688186]; coumarin [PMID 35688186]; diazinon [PMID 22964155]; dicrotophos [PMID 28302478]; doxorubicin [PMID 29803840]; gold molecular entity [PMID 34973136]; ivermectin [PMID 32959892]; ozone [PMID 35430440]; paracetamol [PMID 22230336]; quercetin [PMID 35688186]; ribonucleotide; sodium arsenite [PMID 29361514, 34032870]; sunitinib [PMID 31533062]; tert-butyl hydroperoxide [PMID 15336504]; valproic acid [PMID 25979313].
NUP188 is in a complex with G3BP1; RORA.